MIR3189 (Homo sapiens): relations recorded in Comparative Toxicogenomics Database

MIR3189 is affected by 4,4'-sulfonyldiphenol [PMID 33476716]; N-Nitrosopyrrolidine [PMID 32234424]; O-methyleugenol [PMID 32234424]; S-(1,2-dichlorovinyl)-L-cysteine [PMID 35811015]; benzo[a]pyrene [PMID 32234424]; lipopolysaccharide [PMID 35811015]; perfluorononanoic acid [PMID 32588087].